Ccl20: innate immunity interactions
Curated in InnateDB. Organism: Mus musculus.

Ccr6 interacts with Ccl20 (physical association). fluorescence technology, epithelial cell, embryonic kidney cell line, PMID 9862452
Rela interacts with Ccl20 (physical association; Ccl20 dna). chromatin immunoprecipitation assay, enterocyte, small intestine, PMID 21825016